Mitochondrial dysfunction caused by inhibition of pyruvate transfer to mitochondria
Mitochondrial Dysfunction and Disturbed Coherence: Gate to Cancer. Jiří Pokorný, et al. Pharmaceuticals (Basel). 2015 Dec;8(4):675-695. PMC4695805, Figure 2

Mitochondrial dysfunction caused by inhibition of pyruvate transfer to mitochondria. The activity of the PDH complex is blocked by PDK enzymes. PDK1 can phosphorylate all three sites—S1, S2, and S3 (Ser-264, Ser-271, and Ser-203, respectively) whereas PDK2, PDK3, and PDK4 each phosphorylate only the sites S1 and S2. After phosphorylation, mitochondrial energy production depends only on fatty acids. Both isoenzymes of pyruvate dehydrogenase phosphatase (PDP1 and PDP2) can reactivate phosphorylated PDH enzymes []. Mitochondrial dysfunction transforms chemical changes into biophysical pathological processes along the transformation pathway to cancer.

Possible Homo sapiens genes, matched automatically to the figure's text: PDK1, PDK4, PDK3, PDK2
